EC 2.3.1.174: 3-oxoadipyl-CoA thiolase

Reaction catalysed:
- succinyl-CoA + acetyl-CoA = 3-oxoadipyl-CoA + CoA
Other names: beta-ketoadipyl-CoA thiolase
Comments:
- The enzyme from the bacterium Escherichia coli also has the activity of EC 2.3.1.223.
Class: Transferases (EC 2.-.-.-) > Acyltransferases (EC 2.3.-.-) > Transferring groups other than amino-acyl groups (EC 2.3.1.-)
Rhea reactions: succinyl-CoA + acetyl-CoA = 3-oxoadipyl-CoA + CoA (RHEA:19481)
Pathways recorded on its proteins:
- Aromatic compound metabolism; beta-ketoadipate pathway; acetyl-CoA and succinyl-CoA from 3-oxoadipate (5)
- Aromatic compound metabolism; phenylacetate degradation (2)

Swiss-Prot proteins (7 in 6 organisms):
- Acinetobacter baylyi (strain ATCC 33305 / BD413 / ADP1): catF (Q43935), pcaF (Q43974)
- Escherichia coli: paaJ (P0C7L3)
- Escherichia coli (strain K12): paaJ (P0C7L2)
- Pseudomonas aeruginosa (strain ATCC 15692 / DSM 22644 / CIP 104116 / JCM 14847 / LMG 12228 / 1C / PRS 101 / PAO1): pcaF (Q9I6R0)
- Pseudomonas knackmussii (strain DSM 6978 / CCUG 54928 / LMG 23759 / B13): pcaF (Q8VPF1)
- Pseudomonas putida (Arthrobacter siderocapsulatus): pcaF (Q51956)
